# BRAF-KSR1-MAP2K1-RAF1-YWHAE complex

Organism: Homo sapiens
Source: CORUM
Cell line: HEK 293 cells
Purification: tandem affinity purification
Reference: PMID 17979178

Subunits (5):
- BRAF (B-Raf proto-oncogene, serine/threonine kinase): Serine/threonine-protein kinase B-raf
- YWHAE (tyrosine 3-monooxygenase/tryptophan 5-monooxygenase activation protein epsilon): 14-3-3 protein epsilon
- KSR1 (kinase suppressor of ras 1): Kinase suppressor of Ras 1
- MAP2K1 (mitogen-activated protein kinase kinase 1): Dual specificity mitogen-activated protein kinase kinase 1
- RAF1 (Raf-1 proto-oncogene, serine/threonine kinase): RAF proto-oncogene serine/threonine-protein kinase

Functions: signaling; mitogen-activated protein kinase kinase binding; 14-3-3 protein binding; protein serine/threonine kinase binding
